MNXR180309: N-methyl-L-alanine:NADP+ oxidoreductase (demethylating, deaminating)

Reaction: N-methyl-beta-alanine (MNXM12402) + NADP(+) (MNXM5) + H2O (WATER) = H(+) (MNXM1) + pyruvate (MNXM23) + methylamine (MNXM255) + NADPH (MNXM738702)
Mass and charge balanced.
Compounds:
- N-methyl-beta-alanine (MNXM12402; chebi:138669), C4H9NO2, charge 0, SMILES CNCCC(=O)O
- NADP(+) (MNXM5; chebi:58349), C21H25N7O17P3, charge -3, SMILES NC(=O)C1=CC=C[N+]([C@@H]2O[C@H](COP(=O)([O-])OP(=O)([O-])OC[C@H]3O[C@@H](N4C=NC5=C4N=CN=C5N)[C@H](OP(=O)([O-])[O-])[C@@H]3O)[C@@H](O)[C@H]2O)=C1
- H2O (WATER; mnx:WATER), H2O, charge 0, SMILES [H]O[H]
- H(+) (MNXM1; mnx:PROTON), H, charge 1, SMILES [H+]
- pyruvate (MNXM23; chebi:15361), C3H3O3, charge -1, SMILES CC(=O)C(=O)[O-]
- methylamine (MNXM255; chebi:59338), CH6N, charge 1, SMILES [H]C([H])([H])[N+]([H])([H])[H]
- NADPH (MNXM738702; chebi:57783), C21H26N7O17P3, charge -4, SMILES NC(=O)C1=CN([C@@H]2O[C@H](COP(=O)([O-])OP(=O)([O-])OC[C@H]3O[C@@H](N4C=NC5=C4N=CN=C5N)[C@H](OP(=O)([O-])[O-])[C@@H]3O)[C@@H](O)[C@H]2O)C=CC1
EC numbers: 1.4.1.17 (N-methylalanine dehydrogenase)

The same reaction in each source database:
- ModelSEED rxn33408 (N-methyl-L-alanine:NADP+ oxidoreductase (demethylating, deaminating); rxn655_m): H2O + NADP + N-methyl-beta-alanine = NADPH + Pyruvate + H+ + Methanamine
- ModelSEED rxn33409 (N-methyl-L-alanine:NADP+ oxidoreductase (demethylating, deaminating); rxn655_p): H2O + NADP + N-methyl-beta-alanine = NADPH + Pyruvate + H+ + Methanamine
- ModelSEED rxn33411 (N-methyl-L-alanine:NADP+ oxidoreductase (demethylating, deaminating); rxn655_x): H2O + NADP + N-methyl-beta-alanine = NADPH + Pyruvate + H+ + Methanamine
